Relations of Homo sapiens PDP1 in Comparative Toxicogenomics Database, through Pathway Commons
Gene-to-gene relations here were derived automatically, often by joining two papers through a shared chemical. They need not mean that one gene acts on the other.

PDP1 has its expression controlled by ESR2 [PMID 19059307]; NOG [PMID 27188386].
PDP1 is affected by 2,3,7,8-tetrachlorodibenzodioxine [PMID 20106945, 21632981]; CGP 52608 [PMID 28238834]; Copper [PMID 20971185]; Lactic Acid [PMID 30851411]; all-trans-retinoic acid [PMID 33167477]; aristolochic acid A [PMID 33212167]; atrazine [PMID 22378314]; benzo[a]pyrene [PMID 27901495]; benzo[a]pyrene diol epoxide I [PMID 20018196, 20382639]; bisphenol A [PMID 33376534]; butanal [PMID 26079696]; calcitriol [PMID 16002434]; carbamazepine [PMID 25979313]; copper(II) sulfate [PMID 19549813]; coumestrol [PMID 19167446]; crocidolite asbestos [PMID 18687144]; cyclosporin A [PMID 20106945, 22147139, 25562108]; dicrotophos [PMID 28302478]; dorsomorphin [PMID 27188386]; hydrogen peroxide [PMID 18951874]; indometacin [PMID 16984733]; methylmercury chloride [PMID 28001369]; paracetamol [PMID 25704631, 33387578]; progesterone [PMID 18037150]; propanal [PMID 26079696].
PDP1 is affected by quercetin [PMID 21632981]; raloxifene hydrochloride [PMID 19059307]; tamoxifen [PMID 19059307]; tert-butyl hydroperoxide [PMID 15336504]; testosterone enanthate [PMID 17440010]; torcetrapib [PMID 23228038]; trichostatin A [PMID 24935251, 26272509, 27188386, 28542535]; urethane [PMID 28818685]; valproic acid [PMID 25979313, 28001369, 29154799].
PDP1 is in a complex with RORA.